Variant: POMC mutation
KEGG variant 5443v1, Homo sapiens
Type: Loss of function
Gene: POMC  pro-opiomelanocortin preproprotein

## Variations
- mutations; OmimVar: 176830

## Networks
- Neuroactive ligand signaling (nt06544)

## Diseases
- Genetic obesity (H02106)

## References
- Krude H et al. Severe early-onset obesity, adrenal insufficiency and red hair pigmentation caused by POMC mutations in humans. Nat Genet 19:155-7 (1998) PMID:9620771
